KIAA2012 (Homo sapiens): relations recorded in Comparative Toxicogenomics Database

KIAA2012 is affected by N(alpha)-methyl-L-tryptophan [PMID 31054353]; aflatoxin B1 [PMID 30157460]; benzo[a]pyrene [PMID 30157460]; benzo[e]pyrene [PMID 30157460]; iron dichloride [PMID 35984750]; methapyrilene [PMID 30157460].